Organism: Chlamydia pneumoniae (Chlamydophila pneumoniae)

Sub-pathway: 5-aminolevulinate from L-glutamyl-tRNA(Glu)
Step 1 of 2: Glutamyl-tRNA reductase, gene hemA (CPn_0714), UniProt Q9Z7J1, EC 1.2.1.70
  (S)-4-amino-5-oxopentanoate + tRNA(Glu) + NADP(+) = L-glutamyl-tRNA(Glu) + NADPH + H(+) [RHEA:12344]
  Evidence for the pathway: by sequence model
Step 2 of 2: Glutamate-1-semialdehyde 2,1-aminomutase, gene hemL (CPn_0138), UniProt Q9JRW9, EC 5.4.3.8
  (S)-4-amino-5-oxopentanoate = 5-aminolevulinate [RHEA:14265]
  Cofactors: pyridoxal 5'-phosphate
  Location: Cytoplasm
  Evidence for the pathway: by sequence model

Sub-pathway: coproporphyrinogen-III from 5-aminolevulinate
Step 1 of 4: Delta-aminolevulinic acid dehydratase, gene hemB (CPn_0744), UniProt Q9Z7G1, EC 4.2.1.24
  2 5-aminolevulinate = porphobilinogen + 2 H2O + H(+) [RHEA:24064]
Step 2 of 4: Probable porphobilinogen deaminase, gene hemC (CPn_0052), UniProt Q9Z9C9, EC 2.5.1.61
  4 porphobilinogen + H2O = hydroxymethylbilane + 4 NH4(+) [RHEA:13185]
  Function: Tetrapolymerization of the monopyrrole PBG into the hydroxymethylbilane pre-uroporphyrinogen in several discrete steps.
Step 4 of 4: Uroporphyrinogen decarboxylase, gene hemE (CPn_0890), UniProt Q9Z716, EC 4.1.1.37
  uroporphyrinogen III + 4 H(+) = coproporphyrinogen III + 4 CO2 [RHEA:19865]
  Location: Cytoplasm
  Function: Catalyzes the decarboxylation of four acetate groups of uroporphyrinogen-III to yield coproporphyrinogen-III.
  Evidence for the pathway: by sequence model

Pathway: protoporphyrin-IX biosynthesis (porphyrin-containing compound metabolism) in Chlamydia pneumoniae (Chlamydophila pneumoniae).
